NAD+ + 3,4-Dihydroxy-phenyl-acetaldehyde + H2O = NADH + 3,4-Dihydroxy-phenyl-acetic acid ( Tyrosine metabolism )
Source: INOH, through Pathway Commons. Organism: Homo sapiens.
These relations were computed from reaction records, so a cited paper may support only one of the underlying steps. Where INOH names a whole class, such as kinases, every member is listed, tested or not.

Relations between its molecules:
- 3,4-Dihydroxy-phenyl-acetic acid is consumed under control of ALDH1A3, ALDH3A1, ALDH3B1, ALDH3B2.
- 3,4-dihydroxyphenylacetaldehyde is consumed under control of ALDH1A3, ALDH3A1, ALDH3B1, ALDH3B2 [PMID 2071588, 11306106].
- 3,4-Dihydroxy-phenyl-acetic acid is used to produce 3,4-dihydroxyphenylacetaldehyde.
- 3,4-dihydroxyphenylacetaldehyde is used to produce 3,4-Dihydroxy-phenyl-acetic acid.
- ALDH1A3 controls production of 3,4-Dihydroxy-phenyl-acetic acid, 3,4-dihydroxyphenylacetaldehyde.
- Each of ALDH3A1, ALDH3B1, ALDH3B2 controls production of 3,4-Dihydroxy-phenyl-acetic acid; 3,4-dihydroxyphenylacetaldehyde [PMID 2071588, 11306106].

Genes (4): ALDH1A3, ALDH3A1, ALDH3B1, ALDH3B2
Small molecules (2): 3,4-Dihydroxy-phenyl-acetic acid; 3,4-dihydroxyphenylacetaldehyde